PACS2
Type: protein
Organism: Homo sapiens
Identifier: Q86VP3
Protein name: Phosphofurin acidic cluster sorting protein 2

Curated causal relations that act on it:
1. BIRC2 (Baculoviral IAP repeat-containing protein 2) destabilizes PACS2 by polyubiquitination.
  Evidence (PMID 24633224; in vitro): Under basal conditions, PACS-2 underwent K48-linked poly-ubiquitination, resulting in PACS-2 proteasomal degradation. Biochemical assays showed cIAP-1 and cIAP-2 interacted with PACS-2 in vitro and co-immunoprecipitation studies demonstrated that the two cIAPs bound PACS-2 in vivo. More importantly, both cIAP-1 and cIAP-2 directly mediated PACS-2 ubiquitination in a cell-free assay.
2. BIRC3 (Baculoviral IAP repeat-containing protein 3) destabilizes PACS2 by polyubiquitination.
  Evidence (PMID 24633224; in vitro): Under basal conditions, PACS-2 underwent K48-linked poly-ubiquitination, resulting in PACS-2 proteasomal degradation. Biochemical assays showed cIAP-1 and cIAP-2 interacted with PACS-2 in vitro and co-immunoprecipitation studies demonstrated that the two cIAPs bound PACS-2 in vivo. More importantly, both cIAP-1 and cIAP-2 directly mediated PACS-2 ubiquitination in a cell-free assay.
3. BIRC2 (Baculoviral IAP repeat-containing protein 2) destabilizes PACS2 by ubiquitination.
  Evidence (PMID 24633224; Homo sapiens): The principal findings indicate that (i) PACS-2 is constitutively polyubiquitinated and degraded via the proteasome pathway in liver cells; (ii) Cellular Inhibitor of Apoptoses bind to and directly ubiquitinate PACS-2; (iii) pharmacological depletion (by SMAC mimetics) or genetic deletion of both cIAP-1 and cIAP-2 impairs PACS-2 ubiquitination and results in its intracellular accumulation; and (iv) PACS-2 accumulation facilitates its translocation to the lysosomes following TRAIL treatment, promoting TRAIL-induced lysosomal membrane permeabilization and apoptosis. The principal findings indicate that (i) PACS-2 is constitutively polyubiquitinated and degraded via the proteasome pathway in liver cells; (ii) cIAPs bind to and directly ubiquitinate PACS-2; (iii) pharmacological depletion (by SMAC mimetics) or genetic deletion of both cIAP-1 and cIAP-2 impairs PACS-2 ubiquitination and results in its intracellular accumulation; and (iv) PACS-2 accumulation facilitates its translocation to the lysosomes following TRAIL treatment, promoting TRAIL induced LMP and apoptosis.
  Evidence (PMID 24633224; Homo sapiens): The principal findings indicate that (i) PACS-2 is constitutively polyubiquitinated and degraded via the proteasome pathway in liver cells; (ii) Cellular Inhibitor of Apoptoses bind to and directly ubiquitinate PACS-2; (iii) pharmacological depletion (by SMAC mimetics) or genetic deletion of both cIAP-1 and cIAP-2 impairs PACS-2 ubiquitination and results in its intracellular accumulation; and (iv) PACS-2 accumulation facilitates its translocation to the lysosomes following TRAIL treatment, promoting TRAIL-induced lysosomal membrane permeabilization and apoptosis. Therefore, it appears that cIAP-1 and cIAP-2 act coordinately and redundantly to ubiquitinate PACS-2.